1,17beta-dihydroxyandrostan-3-one (cpd39196) in ModelSEED biochemistry

formula C19H30O3, charge 0; SMILES C[C@]12CC[C@H]3[C@@H](CC[C@H]4CC(=O)CC(O)[C@@]43C)[C@@H]1CC[C@@H]2O; InChIKey MFLXKQKZFDLMMZ-KBLLDUHYSA-N

Synonyms: 1,17-dihydroxyandrostan-3-one

MetaCyc CPD-23374; ChEBI 157753

Consumed in:
- 1,17beta-dihydroxyandrostan-3-one => H2O + 17beta-Hydroxy-5alpha-androst-1-en-3-one (rxn55967)
- Sulfur-Acceptors + 1,17beta-dihydroxyandrostan-3-one <=> 3 H+ + Donor-H2 + 17beta-hydroxyandrostan-1,3-dione (rxn55968)
- Acceptor + 1,17beta-dihydroxyandrostan-3-one <=> Donor-H2 + 17beta-hydroxyandrostan-1,3-dione (rxn58891)